Organism: Homo sapiens
Source: OmniPath, functional category of intercellular communication
Parent category: ligand

Members (1):
IZUMO4

Category: izumo